Caption: Schematic of mechanisms of TFEB agonists. The schematic shows the model of Ca2+ mediated regulation of TFEB, the model of lysosomal sensing and lysosome-to-nucleus signaling by TFEB and mTOR as well as the model of PP2A stimulating regulation of TFEB. AKT, loss of FLCN modulates the autophagy-lysosomal pathway via TFEB. PPAR-α-RXRα-PGC-1α complex and knocking down TDP-43 can promote the transcriptional activation of TFEB. Abbreviation: CaN, Calcineurin; AKT, protein kinase B.
Paper: TFEB Biology and Agonists at a Glance. Mingyue Chen, et al. Cells. 2021 Feb;10(2):333. PMC7914707, F1
Pathway figure: Mechanisms of TFEB agonists
